EC 5.4.99.24: 23S rRNA pseudouridine955/2504/2580 synthase (BRENDA)
Reaction: 23S rRNA uridine955/uridine2504/uridine2580 = 23S rRNA pseudouridine955/pseudouridine2504/pseudouridine2580
Class: Isomerases > Intramolecular transferases > Transferring other groups
Synonyms: pseudouridine synthases RluC, RLuc, YceC

Protein:
- Escherichia coli [Toh 2008, Huang 1998, Jiang 2007]
- rluC (P0AA39); Escherichia coli [Corollo 1999, Mizutani 2004, Conrad 1998]
- rluC (P0AA39) (M15); Escherichia coli [Leppik 2017]

Natural substrates and products:
- 23S rRNA uridine955/uridine2504/uridine2580 -> 23S rRNA pseudouridine955/pseudouridine2504/pseudouridine2580; Escherichia coli [Huang 1998, Mizutani 2004, Leppik 2017]

Substrates and products:
- 23S rRNA uridine955/uridine2504/uridine2580 -> 23S rRNA pseudouridine955/pseudouridine2504/pseudouridine2580; Escherichia coli [Corollo 1999, Toh 2008, Conrad 1998]

Function:
- malfunction (an rluC- mutant shows some cold sensitivity); Escherichia coli [Jiang 2007]
- malfunction (deletion of this gene and thus the absence of these three pseudouridine residues has no detectable effect on the exponential growth rate in either rich or minimal glucose medium at temperatures ranging from 24°C to 42°C); Escherichia coli [Conrad 1998]
- malfunction (disruption of yceC does not affect the growth); Escherichia coli [Huang 1998]
- malfunction (excessive pseudouridylation of 23S rRNA by the chimeric mutant RluCD reduces progression of ribosome assembly during early or middle stages. Modification of sites in 23S rRNA prevents ribosome assembly, interfering positions are located inside the ribosome, mapping. It is plausible that pseudouridines can cause RNA misfolding when present at non-native positions. Recombinant expression of RluCD protein itself inhibits ribosome assembly by binding to the precursor particles and blocking the assembly of r-proteins. The phenotypic effects are caused by the catalytic activity of the chimeric pseudouridine synthase RluCD, mechanism, overview. The excessive pseudouridines in rRNA species cause strong selection against 70S ribosome pool. Ribosome assembly defect causes degradation of unassembled rRNA and accumulation of small RNA fragments on the top of gradient); Escherichia coli [Leppik 2017]
- malfunction (in the rluC- strain, susceptibility to some antibiotics increases dramatically. The most pronounced effects in comparison with the rluC+ control are observed with clindamycin (16-fold), linezolid (8-fold), and tiamulin (4-fold)); Escherichia coli [Toh 2008]

Localisation:
- RluC is associates with a pre-50S ribosomal particle; Escherichia coli [Jiang 2007]

Variants:
- a proteolytically derived fragment of the enzyme consisting of residues 89-319 retains catalytic activity; Escherichia coli [Corollo 1999]
- construction of a chimeric pseudouridine synthase (RluCD) containing the N-terminal S4 domain of enzyme RluC (EC 5.4.99.24) and the C-terminal catalytic domain of enzyme RluD (EC 5.4.99.23). The chimeric mutant is able to introduce excessive pseudouridines into rRNA at non-native positions. The chimeric enzyme RluCD is used as a tool to study an effect of over-modification of rRNA on the ribosome biogenesis. Excessive pseudouridylation of 23S rRNA reduces progression of ribosome assembly during early or middle stages. A modification interference approach identifies the sites in 23S rRNA whose modification prevents ribosome assembly. It is plausible that pseudouridines can cause RNA misfolding when present at non-native positions. RluCD isomerizes many uridines of rRNA in a non-specific manner. Induction of the RluCD at the exponential growth phase leads to severe inhibition of translation while transcription is only slightly affected; Escherichia coli [Leppik 2017]
- D139N (site-directed mutagenesis of the chimeric enzyme mutant RluCD, the mutant is catalytically inactive); Escherichia coli [Leppik 2017]

Subunits:
- monomer (analytical ultracentrifugation sedimentation velocity experiments show that RluC(92-319) is monomeric in solution); Escherichia coli [Mizutani 2004]

Crystal structure:
- a proteolytically derived fragment of the enzyme consisting of residues 89-319 retains catalytic activity. Crystals of this fragment, grown by precipitation with sodium acetate at pH 8.0, belong to space group P321, with unit-cell dimensions a = b = 97.1, c = 86.3 A and have two molecules in the crystallographic asymmetric unit. Crystals diffract X-rays to at least 2.3 A resolution and appear suitable for crystal structure determination; Escherichia coli [Corollo 1999]
- crystals of the catalytic domain RluC(92-319) are grown at 20°C using the hanging drop method; Escherichia coli [Mizutani 2004]

Cloning:
- overexpressed in Escherichia coli; Escherichia coli [Huang 1998]
- recombinant expression of chimeric enzyme mutants RluCD in Escherichia coli strains M15 and CD204, expression of chimeric pseudouridine synthase RluCD, under control of arabinose inducible araBAD promoter, interferes with ribosome formation in wild-type M15 strain and strain CD204 lacking RluC and RluD, while cells transformed with catalytically inactive RluCD (RluCD D139N) and empty vector (pQE60), used as a controls, represent a normal ribosomal profile in sucrose density gradient. Strain CD204 contains a mutant form of RF-2 (D131Y) that suppresses ribosome assembly defect caused by the deletion of the RluD. Strain rluD114 where yfiI (RluD) gene has been disrupted with Km cassette is used as a parent strain to construct strain CD204; Escherichia coli [Leppik 2017]

Names used:
- pseudouridine synthases RluC; Escherichia coli [Mizutani 2004]
- ribosomal large subunit pseudouridine synthase C (UniProt); Escherichia coli [Leppik 2017]
- RLuc; Escherichia coli [Corollo 1999, Toh 2008, Mizutani 2004, Leppik 2017]
- YceC; Escherichia coli [Huang 1998, Conrad 1998]

References:
[Corollo 1999] Corollo, D.; Blair-Johnson, M.; Conrad, J.; Friedler, T.; Sun, D.; Wang, L.; Ofengand, J.; Fenna, R. Crystallisation and characterization of a fragment of pseudouridine synthase RluC from Escherichia coli (1999), Acta Crystallogr. Sect. D, 55, 302-304.
[Toh 2008] Toh, S.M.; Mankin, A.S. An indigenous posttranscriptional modification in the ribosomal peptidyl transferase center confers resistance to an array of protein synthesis inhibitors (2008), J. Mol. Biol., 380, 593-597.
[Huang 1998] Huang, L.; Ku, J.; Pookanjanatavip, M.; Gu, X.; Wang, D.; Greene, P.J.; Santi, D.V. Identification of two Escherichia coli pseudouridine synthases that show multisite specificity for 23S RNA (1998), Biochemistry, 37, 15951-15957.
[Mizutani 2004] Mizutani, K.; Machida, Y.; Unzai, S.; Park, S.Y.; Tame, J.R. Crystal structures of the catalytic domains of pseudouridine synthases RluC and RluD from Escherichia coli (2004), Biochemistry, 43, 4454-4463.
[Jiang 2007] Jiang, M.; Sullivan, S.M.; Walker, A.K.; Strahler, J.R.; Andrews, P.C.; Maddock, J.R. Identification of novel Escherichia coli ribosome-associated proteins using isobaric tags and multidimensional protein identification techniques (2007), J. Bacteriol., 189, 3434-3444.
[Conrad 1998] Conrad, J.; Sun, D.; Englund, N.; Ofengand, J. The rluC gene of Escherichia coli codes for a pseudouridine synthase that is solely responsible for synthesis of pseudouridine at positions 955, 2504, and 2580 in 23 S ribosomal RNA (1998), J. Biol. Chem., 273, 18562-18566.
[Leppik 2017] Leppik, M.; Liiv, A.; Remme, J. Random pseuoduridylation in vivo reveals critical region of Escherichia coli 23S rRNA for ribosome assembly (2017), Nucleic Acids Res., 45, 6098-6108 .